Relations of Homo sapiens MYB-AS1 in Comparative Toxicogenomics Database, through Pathway Commons

MYB-AS1 is affected by 17beta-estradiol [PMID 28711546]; Glyphosate [PMID 28711546]; bisphenol A [PMID 28711546]; bisphenol F [PMID 28591870].